Galp (MGI:MGI:2663979)
GO-CAM causal activity model. Organism: Mus musculus.

Annotated activities:
- Galp acts causally upstream of or within regulation of appetite [PMID 18775887]
- Galp acts causally upstream of or within behavioral response to starvation [PMID 18775887]
- Galp has signaling receptor binding [PMID 11713207]
Other statements:
- Galp has no recorded location [GO_REF:0000015]